Reaction: H+ + NADPH + Oxaloacetate + D-Histidine nicotianamine <-> H2O + NADP+ + 2-[[(1S)-1-Carboxy-3-[[(1R)-1-carboxy-2-(1H-imidazol-5-yl)ethyl]amino]propyl]amino]butanedioic acid (SABIO-RK)

Staphylococcus aureus: With NAD(+) or NADP(+) as acceptor (EC 1.5.1), cntM (A0A0H3JT80). Source: Staphylopine, pseudopaline, and yersinopine dehydrogenases: A structural and kinetic analysis of a new functional class of opine dehydrogenase (PMID 29618515).
  - H+ + Oxaloacetate + D-Histidine nicotianamine + NADPH => H2O + NADP+ + 2-[[(1S)-1-Carboxy-3-[[(1R)-1-carboxy-2-(1H-imidazol-5-yl)ethyl]amino]propyl]amino]butanedioic acid; rate law Michaelis-Menten; recombinant; 22 °C; kcat 0.26 ± 0.01 s^-1, concentration(NADPH) 0.0004 M, concentration(unknown compound) 2e-06 M, Km(Oxaloacetate) 0.0014 ± 0.0001 M, kcat/Km(Oxaloacetate) 180 ± 10 M^-1 s^-1, concentration(Oxaloacetate) 0 to 0.016 M